MNXR203980: reaction in the MetaNetX namespace

Reaction: CO2 (MNXM13) + 3-oxo-cis-palm-9-eoyl-[acyl-carrier protein] (MNXM1563601) + acyl carrier protein (MNXM1563620) = cis-tetradec-7-enoyl-[acyl-carrier protein] (n-C14:1) (MNXM1560991) + Malonyl-[acyl-carrier protein] (MNXM1564024)
Not balanced or not checked.
Compounds:
- CO2 (MNXM13; chebi:16526), CO2, charge 0, SMILES O=C=O
- 3-oxo-cis-palm-9-eoyl-[acyl-carrier protein] (MNXM1563601; vmhM:3ocpalm9eACP), C27H47N2O9PS*, charge -1, SMILES [*]OP(=O)([O-])OCC(C)(C)C(O)C(=O)NCCC(=O)NCCSC(=O)CC(=O)CCCCCCCCCCCC=C
- acyl carrier protein (MNXM1563620; vmhM:ACP), H4S*, charge 0, SMILES [H]S[*]([H])([H])[H]
- cis-tetradec-7-enoyl-[acyl-carrier protein] (n-C14:1) (MNXM1560991; vmhM:tdeACP), C14H25OS*, charge 0, SMILES [*]SC(=O)CCCCCCC/C=C/CCCC
- Malonyl-[acyl-carrier protein] (MNXM1564024; vmhM:malACP), C3H3O3S*, charge 0, SMILES [*]SC(=O)CC(=O)O

The same reaction in each source database:
- VMH 3OAS161: h + Malonyl-[acyl-carrier protein] + cis-tetradec-7-enoyl-[acyl-carrier protein] (n-C14:1) => Carbon dioxide + acyl carrier protein + 3-oxo-cis-palm-9-eoyl-[acyl-carrier protein]
